Organism: Aspergillus terreus (strain NIH 2624 / FGSC A1156)

Member: Ophiobolin family sesterterpenoid biosynthesis cluster acetyltransferase ATEG_03569, gene ATEG_03569, UniProt Q0CRW5, EC 2.3.1.-
  Function: Acetyltransferase; part of the gene cluster that mediates the biosynthesis of an ophiobolin family sesterterpenoid.
  Evidence for the pathway: curator inference (PMID:28604695)
Member: Terpene cyclase astA, gene astA, UniProt Q0CPG8, EC 4.2.3.-
  (2E,6E)-farnesyl diphosphate => (-)-dauca-4(11),8-diene + diphosphate [RHEA:85535] PMID:29995859
  Cofactors: Mg(2+)
  Function: Terpene cyclase; part of the gene cluster that mediates the biosynthesis of the sesquiterpenoid aspterric acid (AA), an inhibitor of dihydroxy-acid dehydratase (DHAD) effective as an herbicide (PubMed:29995859, PubMed:39511739). AstA cyclizes farnesyl diphosphate (FPP) to produce (-)-daucane (PubMed:29995859). The cytochrome P450 monooxygenase astB then converts (-)-daucane into the alpha-epoxy carboxylate intermediate which is further converted into the tricyclic aspterric acid by the cytochrome P450 monooxygenase astC (PubMed:29995859).
  Evidence for the pathway: experimental (PMID:29995859, PMID:39511739)
Member: Cytochrome P450 monooxygenase astB, gene astB, UniProt Q0CPG7, EC 1.-.-.-
  (-)-dauca-4(11),8-diene + 4 reduced [NADPH--hemoprotein reductase] + 4 O2 => (8R,9S)-8,9-epoxydauca-4(11)ene-8-oate + 4 oxidized [NADPH--hemoprotein reductase] + 5 H2O + 5 H(+) [RHEA:85539] PMID:29995859
  Cofactors: heme
  Location: Membrane; Single-pass membrane protein
  Evidence for the pathway: experimental (PMID:29995859, PMID:39511739)
Member: Cytochrome P450 monooxygenase astC, gene astC, UniProt Q0CPG6, EC 1.-.-.-
  (8R,9S)-8,9-epoxydauca-4(11)ene-8-oate + reduced [NADPH--hemoprotein reductase] + O2 => aspterrate + oxidized [NADPH--hemoprotein reductase] + H2O + H(+) [RHEA:85547] PMID:29995859
  Cofactors: heme
  Location: Membrane; Single-pass membrane protein
  Function: Cytochrome P450 monooxygenase; part of the gene cluster that mediates the biosynthesis of the sesquiterpenoid aspterric acid (AA), an inhibitor of dihydroxy-acid dehydratase (DHAD) effective as an herbicide (PubMed:29995859, PubMed:39511739). AstC catalyzes the third and last step within the pathway and converts the alpha-epoxy carboxylate intermediate produced by the cytochrome P450 monooxygenase astC from (-)daucane into the tricyclic aspterric acid (PubMed:29995859).
  Evidence for the pathway: experimental (PMID:29995859, PMID:39511739)
Member: Preaspterpenacid I synthase sttA, gene sttA, UniProt Q0CRW6, EC 4.2.3.-, 2.5.1.-
  4 isopentenyl diphosphate + dimethylallyl diphosphate => (2E,6E,10E,14E)-geranylfarnesyl diphosphate + 4 diphosphate [RHEA:66860] PMID:34085529
  (2E,6E,10E,14E)-geranylfarnesyl diphosphate + H2O => preaspterpenacid acid I + diphosphate [RHEA:71995] PMID:34085529
  Evidence for the pathway: experimental (PMID:28604695, PMID:34085529)
Member: Cytochrome P450 monooxygenase sttB, gene sttB, UniProt Q0CRW7, EC 1.-.-.-
  preaspterpenacid acid I + reduced [NADPH--hemoprotein reductase] + O2 => preaspterpenacid acid II + oxidized [NADPH--hemoprotein reductase] + H2O + H(+) [RHEA:71999] PMID:34085529
  Cofactors: heme
  Location: Membrane; Single-pass membrane protein
  Evidence for the pathway: experimental (PMID:28604695, PMID:34085529)
Member: Terpene cyclase trt1, gene trt1, UniProt Q0C8A7, EC 4.2.3.-
  Location: Membrane; Multi-pass membrane protein
  Function: Terpene cyclase; part of the gene cluster that mediates the biosynthesis of terretonin, a fungal meroterpenoid that acts as a mycotoxin (PubMed:22549923, PubMed:23116177, PubMed:25671343). The first step of the pathway is the synthesis of 3,5-dimethylorsellinic acid (DMOA) by the polyketide synthase trt4 (PubMed:22549923, PubMed:23116177). DMOA is then prenylated into farnesyl-DMOA by the polyprenyl transferase trt2 (PubMed:22549923, PubMed:22782788, PubMed:23116177). Methylation by the methyltransferase trt5 then leads to farnesyl-DMOA methyl ester which is further subject to epoxidation by the FAD-dependent monooxygenase trt8 to yield epoxyfarnesyl-DMOA methyl ester (PubMed:22549923, PubMed:22782788, PubMed:23116177). Cyclization of epoxyfarnesyl-DMOA methyl ester by the terpene cyclase trt1 leads to a tetracycle intermediate which is in turn converted to preterretonin (PubMed:22549923, PubMed:22782788, PubMed:23116177). Dehydrogenase trt9 comes next to transform preterretonin to preterrenoid (PubMed:22549923, PubMed:23116177). The FAD-dependent monooxygenase trt3 is then required for the C-hydroxylation at C16 of preterrenoid to yield terrenoid (PubMed:22549923, PubMed:23116177). The cytochrome P450 trt6 catalyzes three successive oxidations to transform terrenoid into an unstable intermediate, which then undergoes the D-ring expansion and unusual rearrangement of the methoxy group to afford the core skeleton of terretonin (PubMed:25671343, PubMed:28759016). Trt14 catalyzes the D-ring expansion of terretonin involving intramolecular methoxy rearrangement as well as the hydrolysis of the expanded D-ring and the methyl ester moiety (PubMed:25671343, PubMed:28759016). Finally, the nonheme iron-dependent dioxygenase trt7 accomplishes the last two oxidation reactions steps to complete the biosynthesis of terretonin (PubMed:25671343). Terretonin C is produced via spontaneous decarboxylation of the terretonin precursor (PubMed:23116177). Another shunt product of the terretonin biosynthesis is dihydrofarnesyl-DMOA, derived from epoxyfarnesyl-DMOA through hydrolysis of the epoxide (PubMed:22549923, PubMed:22782788, PubMed:23116177).
  Evidence for the pathway: experimental (PMID:23116177)
Member: Isomerase trt14, gene trt14, UniProt Q0C8A2, EC 5.-.-.-
  Function: Isomerase; part of the gene cluster that mediates the biosynthesis of terretonin, a fungal meroterpenoid that acts as a mycotoxin (PubMed:22549923, PubMed:23116177, PubMed:25671343). The first step of the pathway is the synthesis of 3,5-dimethylorsellinic acid (DMOA) by the polyketide synthase trt4 (PubMed:22549923, PubMed:23116177). DMOA is then prenylated into farnesyl-DMOA by the polyprenyl transferase trt2 (PubMed:22549923, PubMed:22782788, PubMed:23116177). Methylation by the methyltransferase trt5 then leads to farnesyl-DMOA methyl ester which is further subject to epoxidation by the FAD-dependent monooxygenase trt8 to yield epoxyfarnesyl-DMOA methyl ester (PubMed:22549923, PubMed:22782788, PubMed:23116177). Cyclization of epoxyfarnesyl-DMOA methyl ester by the terpene cyclase trt1 leads to a tetracycle intermediate which is in turn converted to preterretonin (PubMed:22549923, PubMed:22782788, PubMed:23116177). Dehydrogenase trt9 comes next to transform preterretonin to preterrenoid (PubMed:22549923, PubMed:23116177). The FAD-dependent monooxygenase trt3 is then required for the C-hydroxylation at C16 of preterrenoid to yield terrenoid (PubMed:22549923, PubMed:23116177). The cytochrome P450 trt6 catalyzes three successive oxidations to transform terrenoid into an unstable intermediate, which then undergoes the D-ring expansion and unusual rearrangement of the methoxy group to afford the core skeleton of terretonin (PubMed:25671343, PubMed:28759016). Trt14 catalyzes the D-ring expansion of terretonin involving intramolecular methoxy rearrangement as well as the hydrolysis of the expanded D-ring and the methyl ester moiety (PubMed:25671343, PubMed:28759016). Finally, the nonheme iron-dependent dioxygenase trt7 accomplishes the last two oxidation reactions steps to complete the biosynthesis of terretonin (PubMed:25671343). Terretonin C is produced via spontaneous decarboxylation of the terretonin precursor (PubMed:23116177). Another shunt product of the terretonin biosynthesis is dihydrofarnesyl-DMOA, derived from epoxyfarnesyl-DMOA through hydrolysis of the epoxide (PubMed:22549923, PubMed:22782788, PubMed:23116177).
  Evidence for the pathway: experimental (PMID:23116177, PMID:28759016)
Member: Polyprenyl transferase trt2, gene trt2, UniProt Q0C8A6, EC 2.5.1.-
  3,5-dimethylorsellinate + (2E,6E)-farnesyl diphosphate => (3R)-3-farnesyl-6-hydroxy-2,3,5-trimethyl-4-oxocyclohexa-1,5-diene-1-carboxylate + diphosphate + H(+) [RHEA:49632] PMID:22549923, PMID:22782788
  Cofactors: Mg(2+)
  Location: Membrane; Multi-pass membrane protein
  Function: Polyprenyl transferase; part of the gene cluster that mediates the biosynthesis of terretonin, a fungal meroterpenoid that acts as a mycotoxin (PubMed:22549923, PubMed:23116177, PubMed:25671343). The first step of the pathway is the synthesis of 3,5-dimethylorsellinic acid (DMOA) by the polyketide synthase trt4 (PubMed:22549923, PubMed:23116177). DMOA is then prenylated into farnesyl-DMOA by the polyprenyl transferase trt2 (PubMed:22549923, PubMed:22782788, PubMed:23116177). Methylation by the methyltransferase trt5 then leads to farnesyl-DMOA methyl ester which is further subject to epoxidation by the FAD-dependent monooxygenase trt8 to yield epoxyfarnesyl-DMOA methyl ester (PubMed:22549923, PubMed:22782788, PubMed:23116177). Cyclization of epoxyfarnesyl-DMOA methyl ester by the terpene cyclase trt1 leads to a tetracycle intermediate which is in turn converted to preterretonin (PubMed:22549923, PubMed:22782788, PubMed:23116177). Dehydrogenase trt9 comes next to transform preterretonin to preterrenoid (PubMed:22549923, PubMed:23116177). The FAD-dependent monooxygenase trt3 is then required for the C-hydroxylation at C16 of preterrenoid to yield terrenoid (PubMed:22549923, PubMed:23116177). The cytochrome P450 trt6 catalyzes three successive oxidations to transform terrenoid into an unstable intermediate, which then undergoes the D-ring expansion and unusual rearrangement of the methoxy group to afford the core skeleton of terretonin (PubMed:25671343, PubMed:28759016). Trt14 catalyzes the D-ring expansion of terretonin involving intramolecular methoxy rearrangement as well as the hydrolysis of the expanded D-ring and the methyl ester moiety (PubMed:25671343, PubMed:28759016). Finally, the nonheme iron-dependent dioxygenase trt7 accomplishes the last two oxidation reactions steps to complete the biosynthesis of terretonin (PubMed:25671343). Terretonin C is produced via spontaneous decarboxylation of the terretonin precursor (PubMed:23116177). Another shunt product of the terretonin biosynthesis is dihydrofarnesyl-DMOA, derived from epoxyfarnesyl-DMOA through hydrolysis of the epoxide (PubMed:22549923, PubMed:22782788, PubMed:23116177).
  Evidence for the pathway: experimental (PMID:23116177)
Member: FAD-binding monooxygenase trt3, gene trt3, UniProt Q0C8A5, EC 1.14.13.-
  Cofactors: FAD
  Function: FAD-binding monooxygenase; part of the gene cluster that mediates the biosynthesis of terretonin, a fungal meroterpenoid that acts as a mycotoxin (PubMed:22549923, PubMed:23116177, PubMed:25671343). The first step of the pathway is the synthesis of 3,5-dimethylorsellinic acid (DMOA) by the polyketide synthase trt4 (PubMed:22549923, PubMed:23116177). DMOA is then prenylated into farnesyl-DMOA by the polyprenyl transferase trt2 (PubMed:22549923, PubMed:22782788, PubMed:23116177). Methylation by the methyltransferase trt5 then leads to farnesyl-DMOA methyl ester which is further subject to epoxidation by the FAD-dependent monooxygenase trt8 to yield epoxyfarnesyl-DMOA methyl ester (PubMed:22549923, PubMed:22782788, PubMed:23116177). Cyclization of epoxyfarnesyl-DMOA methyl ester by the terpene cyclase trt1 leads to a tetracycle intermediate which is in turn converted to preterretonin (PubMed:22549923, PubMed:22782788, PubMed:23116177). Dehydrogenase trt9 comes next to transform preterretonin to preterrenoid (PubMed:22549923, PubMed:23116177). The FAD-dependent monooxygenase trt3 is then required for the C-hydroxylation at C16 of preterrenoid to yield terrenoid (PubMed:22549923, PubMed:23116177). The cytochrome P450 trt6 catalyzes three successive oxidations to transform terrenoid into an unstable intermediate, which then undergoes the D-ring expansion and unusual rearrangement of the methoxy group to afford the core skeleton of terretonin (PubMed:25671343, PubMed:28759016). Trt14 catalyzes the D-ring expansion of terretonin involving intramolecular methoxy rearrangement as well as the hydrolysis of the expanded D-ring and the methyl ester moiety (PubMed:25671343, PubMed:28759016). Finally, the nonheme iron-dependent dioxygenase trt7 accomplishes the last two oxidation reactions steps to complete the biosynthesis of terretonin (PubMed:25671343). Terretonin C is produced via spontaneous decarboxylation of the terretonin precursor (PubMed:23116177). Another shunt product of the terretonin biosynthesis is dihydrofarnesyl-DMOA, derived from epoxyfarnesyl-DMOA through hydrolysis of the epoxide (PubMed:22549923, PubMed:22782788, PubMed:23116177).
  Evidence for the pathway: experimental (PMID:23116177)
Member: Non-reducing polyketide synthase trt4, gene trt4, UniProt Q0C8A4, EC 2.3.1.-
  3 malonyl-CoA + acetyl-CoA + 2 S-adenosyl-L-methionine => 3,5-dimethylorsellinate + 2 S-adenosyl-L-homocysteine + 3 CO2 + 4 CoA [RHEA:49628] PMID:22549923, PMID:22782788
  Function: Non-reducing polyketide synthase; part of the gene cluster that mediates the biosynthesis of terretonin, a fungal meroterpenoid that acts as a mycotoxin (PubMed:22549923, PubMed:23116177, PubMed:25671343). The first step of the pathway is the synthesis of 3,5-dimethylorsellinic acid (DMOA) by the polyketide synthase trt4 (PubMed:22549923, PubMed:23116177). DMOA is then prenylated into farnesyl-DMOA by the polyprenyl transferase trt2 (PubMed:22549923, PubMed:22782788, PubMed:23116177). Methylation by the methyltransferase trt5 then leads to farnesyl-DMOA methyl ester which is further subject to epoxidation by the FAD-dependent monooxygenase trt8 to yield epoxyfarnesyl-DMOA methyl ester (PubMed:22549923, PubMed:22782788, PubMed:23116177). Cyclization of epoxyfarnesyl-DMOA methyl ester by the terpene cyclase trt1 leads to a tetracycle intermediate which is in turn converted to preterretonin (PubMed:22549923, PubMed:22782788, PubMed:23116177). Dehydrogenase trt9 comes next to transform preterretonin to preterrenoid (PubMed:22549923, PubMed:23116177). The FAD-dependent monooxygenase trt3 is then required for the C-hydroxylation at C16 of preterrenoid to yield terrenoid (PubMed:22549923, PubMed:23116177). The cytochrome P450 trt6 catalyzes three successive oxidations to transform terrenoid into an unstable intermediate, which then undergoes the D-ring expansion and unusual rearrangement of the methoxy group to afford the core skeleton of terretonin (PubMed:25671343, PubMed:28759016). Trt14 catalyzes the D-ring expansion of terretonin involving intramolecular methoxy rearrangement as well as the hydrolysis of the expanded D-ring and the methyl ester moiety (PubMed:25671343, PubMed:28759016). Finally, the nonheme iron-dependent dioxygenase trt7 accomplishes the last two oxidation reactions steps to complete the biosynthesis of terretonin (PubMed:25671343). Terretonin C is produced via spontaneous decarboxylation of the terretonin precursor (PubMed:23116177). Another shunt product of the terretonin biosynthesis is dihydrofarnesyl-DMOA, derived from epoxyfarnesyl-DMOA through hydrolysis of the epoxide (PubMed:22549923, PubMed:22782788, PubMed:23116177).
  Evidence for the pathway: experimental (PMID:23116177)
Member: Methyltransferase trt5, gene trt5, UniProt Q0C8A3, EC 2.1.3.-
  Function: Methyltransferase; part of the gene cluster that mediates the biosynthesis of terretonin, a fungal meroterpenoid that acts as a mycotoxin (PubMed:22549923, PubMed:23116177, PubMed:25671343). The first step of the pathway is the synthesis of 3,5-dimethylorsellinic acid (DMOA) by the polyketide synthase trt4 (PubMed:22549923, PubMed:23116177). DMOA is then prenylated into farnesyl-DMOA by the polyprenyl transferase trt2 (PubMed:22549923, PubMed:22782788, PubMed:23116177). Methylation by the methyltransferase trt5 then leads to farnesyl-DMOA methyl ester which is further subject to epoxidation by the FAD-dependent monooxygenase trt8 to yield epoxyfarnesyl-DMOA methyl ester (PubMed:22549923, PubMed:22782788, PubMed:23116177). Cyclization of epoxyfarnesyl-DMOA methyl ester by the terpene cyclase trt1 leads to a tetracycle intermediate which is in turn converted to preterretonin (PubMed:22549923, PubMed:22782788, PubMed:23116177). Dehydrogenase trt9 comes next to transform preterretonin to preterrenoid (PubMed:22549923, PubMed:23116177). The FAD-dependent monooxygenase trt3 is then required for the C-hydroxylation at C16 of preterrenoid to yield terrenoid (PubMed:22549923, PubMed:23116177). The cytochrome P450 trt6 catalyzes three successive oxidations to transform terrenoid into an unstable intermediate, which then undergoes the D-ring expansion and unusual rearrangement of the methoxy group to afford the core skeleton of terretonin (PubMed:25671343, PubMed:28759016). Trt14 catalyzes the D-ring expansion of terretonin involving intramolecular methoxy rearrangement as well as the hydrolysis of the expanded D-ring and the methyl ester moiety (PubMed:25671343, PubMed:28759016). Finally, the nonheme iron-dependent dioxygenase trt7 accomplishes the last two oxidation reactions steps to complete the biosynthesis of terretonin (PubMed:25671343). Terretonin C is produced via spontaneous decarboxylation of the terretonin precursor (PubMed:23116177). Another shunt product of the terretonin biosynthesis is dihydrofarnesyl-DMOA, derived from epoxyfarnesyl-DMOA through hydrolysis of the epoxide (PubMed:22549923, PubMed:22782788, PubMed:23116177).
  Evidence for the pathway: experimental (PMID:23116177)
Member: Cytochrome P450 monooxygenase trt6, gene trt6, UniProt Q0C8A1, EC 1.-.-.-
  Cofactors: heme
  Location: Membrane; Single-pass membrane protein
  Function: Cytochrome P450 monooxygenase; part of the gene cluster that mediates the biosynthesis of terretonin, a fungal meroterpenoid that acts as a mycotoxin (PubMed:22549923, PubMed:23116177, PubMed:25671343). The first step of the pathway is the synthesis of 3,5-dimethylorsellinic acid (DMOA) by the polyketide synthase trt4 (PubMed:22549923, PubMed:23116177). DMOA is then prenylated into farnesyl-DMOA by the polyprenyl transferase trt2 (PubMed:22549923, PubMed:22782788, PubMed:23116177). Methylation by the methyltransferase trt5 then leads to farnesyl-DMOA methyl ester which is further subject to epoxidation by the FAD-dependent monooxygenase trt8 to yield epoxyfarnesyl-DMOA methyl ester (PubMed:22549923, PubMed:22782788, PubMed:23116177). Cyclization of epoxyfarnesyl-DMOA methyl ester by the terpene cyclase trt1 leads to a tetracycle intermediate which is in turn converted to preterretonin (PubMed:22549923, PubMed:22782788, PubMed:23116177). Dehydrogenase trt9 comes next to transform preterretonin to preterrenoid (PubMed:22549923, PubMed:23116177). The FAD-dependent monooxygenase trt3 is then required for the C-hydroxylation at C16 of preterrenoid to yield terrenoid (PubMed:22549923, PubMed:23116177). The cytochrome P450 trt6 catalyzes three successive oxidations to transform terrenoid into an unstable intermediate, which then undergoes the D-ring expansion and unusual rearrangement of the methoxy group to afford the core skeleton of terretonin (PubMed:25671343, PubMed:28759016). Trt14 catalyzes the D-ring expansion of terretonin involving intramolecular methoxy rearrangement as well as the hydrolysis of the expanded D-ring and the methyl ester moiety (PubMed:25671343, PubMed:28759016). Finally, the nonheme iron-dependent dioxygenase trt7 accomplishes the last two oxidation reactions steps to complete the biosynthesis of terretonin (PubMed:25671343). Terretonin C is produced via spontaneous decarboxylation of the terretonin precursor (PubMed:23116177). Another shunt product of the terretonin biosynthesis is dihydrofarnesyl-DMOA, derived from epoxyfarnesyl-DMOA through hydrolysis of the epoxide (PubMed:22549923, PubMed:22782788, PubMed:23116177).
  Evidence for the pathway: experimental (PMID:23116177)
Member: Dioxygenase trt7, gene trt7, UniProt Q0C8A0, EC 1.14.11.-
  Cofactors: Fe cation
  Function: Dioxygenase; part of the gene cluster that mediates the biosynthesis of terretonin, a fungal meroterpenoid that acts as a mycotoxin (PubMed:22549923, PubMed:23116177, PubMed:25671343). The first step of the pathway is the synthesis of 3,5-dimethylorsellinic acid (DMOA) by the polyketide synthase trt4 (PubMed:22549923, PubMed:23116177). DMOA is then prenylated into farnesyl-DMOA by the polyprenyl transferase trt2 (PubMed:22549923, PubMed:22782788, PubMed:23116177). Methylation by the methyltransferase trt5 then leads to farnesyl-DMOA methyl ester which is further subject to epoxidation by the FAD-dependent monooxygenase trt8 to yield epoxyfarnesyl-DMOA methyl ester (PubMed:22549923, PubMed:22782788, PubMed:23116177). Cyclization of epoxyfarnesyl-DMOA methyl ester by the terpene cyclase trt1 leads to a tetracycle intermediate which is in turn converted to preterretonin (PubMed:22549923, PubMed:22782788, PubMed:23116177). Dehydrogenase trt9 comes next to transform preterretonin to preterrenoid (PubMed:22549923, PubMed:23116177). The FAD-dependent monooxygenase trt3 is then required for the C-hydroxylation at C16 of preterrenoid to yield terrenoid (PubMed:22549923, PubMed:23116177). The cytochrome P450 trt6 catalyzes three successive oxidations to transform terrenoid into an unstable intermediate, which then undergoes the D-ring expansion and unusual rearrangement of the methoxy group to afford the core skeleton of terretonin (PubMed:25671343, PubMed:28759016). Trt14 catalyzes the D-ring expansion of terretonin involving intramolecular methoxy rearrangement as well as the hydrolysis of the expanded D-ring and the methyl ester moiety (PubMed:25671343, PubMed:28759016). Finally, the nonheme iron-dependent dioxygenase trt7 accomplishes the last two oxidation reactions steps to complete the biosynthesis of terretonin (PubMed:25671343). Terretonin C is produced via spontaneous decarboxylation of the terretonin precursor (PubMed:23116177). Another shunt product of the terretonin biosynthesis is dihydrofarnesyl-DMOA, derived from epoxyfarnesyl-DMOA through hydrolysis of the epoxide (PubMed:22549923, PubMed:22782788, PubMed:23116177).
  Evidence for the pathway: experimental (PMID:23116177)
Member: FAD-dependent monooxygenase trt8, gene trt8, UniProt Q0C899, EC 1.-.-.-
  Cofactors: FAD
  Function: FAD-dependent monooxygenase; part of the gene cluster that mediates the biosynthesis of terretonin, a fungal meroterpenoid that acts as a mycotoxin (PubMed:22549923, PubMed:23116177, PubMed:25671343). The first step of the pathway is the synthesis of 3,5-dimethylorsellinic acid (DMOA) by the polyketide synthase trt4 (PubMed:22549923, PubMed:23116177). DMOA is then prenylated into farnesyl-DMOA by the polyprenyl transferase trt2 (PubMed:22549923, PubMed:22782788, PubMed:23116177). Methylation by the methyltransferase trt5 then leads to farnesyl-DMOA methyl ester which is further subject to epoxidation by the FAD-dependent monooxygenase trt8 to yield epoxyfarnesyl-DMOA methyl ester (PubMed:22549923, PubMed:22782788, PubMed:23116177). Cyclization of epoxyfarnesyl-DMOA methyl ester by the terpene cyclase trt1 leads to a tetracycle intermediate which is in turn converted to preterretonin (PubMed:22549923, PubMed:22782788, PubMed:23116177). Dehydrogenase trt9 comes next to transform preterretonin to preterrenoid (PubMed:22549923, PubMed:23116177). The FAD-dependent monooxygenase trt3 is then required for the C-hydroxylation at C16 of preterrenoid to yield terrenoid (PubMed:22549923, PubMed:23116177). The cytochrome P450 trt6 catalyzes three successive oxidations to transform terrenoid into an unstable intermediate, which then undergoes the D-ring expansion and unusual rearrangement of the methoxy group to afford the core skeleton of terretonin (PubMed:25671343, PubMed:28759016). Trt14 catalyzes the D-ring expansion of terretonin involving intramolecular methoxy rearrangement as well as the hydrolysis of the expanded D-ring and the methyl ester moiety (PubMed:25671343, PubMed:28759016). Finally, the nonheme iron-dependent dioxygenase trt7 accomplishes the last two oxidation reactions steps to complete the biosynthesis of terretonin (PubMed:25671343). Terretonin C is produced via spontaneous decarboxylation of the terretonin precursor (PubMed:23116177). Another shunt product of the terretonin biosynthesis is dihydrofarnesyl-DMOA, derived from epoxyfarnesyl-DMOA through hydrolysis of the epoxide (PubMed:22549923, PubMed:22782788, PubMed:23116177).
  Evidence for the pathway: experimental (PMID:23116177)
Member: Short chain dehydrogenase trt9, gene trt9, UniProt Q0C898, EC 1.1.1.-
  Function: Short chain dehydrogenase; part of the gene cluster that mediates the biosynthesis of terretonin, a fungal meroterpenoid that acts as a mycotoxin (PubMed:22549923, PubMed:23116177, PubMed:25671343). The first step of the pathway is the synthesis of 3,5-dimethylorsellinic acid (DMOA) by the polyketide synthase trt4 (PubMed:22549923, PubMed:23116177). DMOA is then prenylated into farnesyl-DMOA by the polyprenyl transferase trt2 (PubMed:22549923, PubMed:22782788, PubMed:23116177). Methylation by the methyltransferase trt5 then leads to farnesyl-DMOA methyl ester which is further subject to epoxidation by the FAD-dependent monooxygenase trt8 to yield epoxyfarnesyl-DMOA methyl ester (PubMed:22549923, PubMed:22782788, PubMed:23116177). Cyclization of epoxyfarnesyl-DMOA methyl ester by the terpene cyclase trt1 leads to a tetracycle intermediate which is in turn converted to preterretonin (PubMed:22549923, PubMed:22782788, PubMed:23116177). Dehydrogenase trt9 comes next to transform preterretonin to preterrenoid (PubMed:22549923, PubMed:23116177). The FAD-dependent monooxygenase trt3 is then required for the C-hydroxylation at C16 of preterrenoid to yield terrenoid (PubMed:22549923, PubMed:23116177). The cytochrome P450 trt6 catalyzes three successive oxidations to transform terrenoid into an unstable intermediate, which then undergoes the D-ring expansion and unusual rearrangement of the methoxy group to afford the core skeleton of terretonin (PubMed:25671343, PubMed:28759016). Trt14 catalyzes the D-ring expansion of terretonin involving intramolecular methoxy rearrangement as well as the hydrolysis of the expanded D-ring and the methyl ester moiety (PubMed:25671343, PubMed:28759016). Finally, the nonheme iron-dependent dioxygenase trt7 accomplishes the last two oxidation reactions steps to complete the biosynthesis of terretonin (PubMed:25671343). Terretonin C is produced via spontaneous decarboxylation of the terretonin precursor (PubMed:23116177). Another shunt product of the terretonin biosynthesis is dihydrofarnesyl-DMOA, derived from epoxyfarnesyl-DMOA through hydrolysis of the epoxide (PubMed:22549923, PubMed:22782788, PubMed:23116177).
  Evidence for the pathway: experimental (PMID:23116177)

Pathway: terpenoid biosynthesis (secondary metabolite biosynthesis) in Aspergillus terreus (strain NIH 2624 / FGSC A1156).
